Tie1 (MGI:MGI:99906)
Organism: Mus musculus
Type: Gene Ontology causal activity model

Annotated activities:
- Tie1 acts causally upstream of or within blood vessel development (results in development of cardiovascular system) [mutant phenotype: PMID 23918385]
- Tie1 acts causally upstream of or within in utero embryonic development [genetic interaction: PMID 11172728]
- Tie1 acts causally upstream of or within endothelial cell migration [mutant phenotype: PMID 9683559]
- Tie1 acts causally upstream of or within negative regulation of cell migration [mutant phenotype: PMID 9683559]
- Tie1 acts causally upstream of or within negative regulation of angiogenesis [mutant phenotype: PMID 9683559]
Other statements:
- Tie1 (located in membrane) [match to sequence model: PMID 8415706]
- Tie1 (located in plasma membrane (part of lung; part of endothelial cell)) [direct assay: PMID 17717145]